Adcy8 (MGI:MGI:1341110)
GO-CAM causal activity model. Organism: Mus musculus.

Annotated activities:
- Adcy8 has adenylate cyclase activity [genetic interaction: PMID 10482244]
- Adcy8 acts causally upstream of or within long-term memory [genetic interaction: PMID 10482244]